SynGO synapse annotation of Ctbp2
GO-CAM causal activity model. Organism: Mus musculus.
Rationale: Using a RIBEYE knockout mouse, it is demonstrated that RIBEYE has a role in synaptic vesicle docking. Removal of RIBEYE leads to an more than 50% reduction in the number of docked vesicles (Figure 5). Deficits in synaptic transmission as assessed (Figures 6, 7) are consistent with a reduction in vesicle docking. 10/3/2017 Pim: - Experts indicate RIBEYE as the annotated protein. Uniprot lists only 'isoform 2' of the CTBP2 gene as 'ribeye' (http://www.uniprot.org/uniprot/P56546#sequences). This is also mentioned by the authors of the paper: "To specifically manipulate RIBEYE expression without affecting CtBP2 expression, we focused on the unique 5' A-domain exon of RIBEYE (Fig 1A).". Annotation is therefore made against CTBP2 isoform 2 specifically. -Regulation box is not checked since RIBEYE is believed to mediate the docking itself.. Experimental description: Generation of RIBEYE KI GCamP3 (RBEKI+neo allele)-mutated mice was performed using standard procedures.

Annotated activities:
1. activity of Ctbp2 [electron microscopy, knockout: PMID 26929012]
   part of: obsolete synaptic vesicle docking (occurs in photoreceptor ribbon synapse) [PMID 26929012]

Gene products: Ctbp2